RALY
Organism: Homo sapiens
Source: UniProt family, subfamily

Members (7):
HNRNPC, HNRNPCL1, HNRNPCL2, HNRNPCL3, HNRNPCL4, RALY, RALYL